Type: protein
Organism: Homo sapiens

Curated causal relations that act on it:
- ETS2 (Protein C-ets-2) increases the expression of [this protein] by transcriptional regulation.
  Evidence (PMID 11175361; Mus musculus): Ets2 is expressed at high levels during the differentiation and matrix mineralization phases of MC3T3-E1 culture. In addition, several extracellular matrix (ECM) associated gene products are targets of Ets2. Some of these matrix associated genes include: bone sialoprotein, osteonectin, osteocalcin and osteopontin

Regulated entity: IBSP
Identifier: P21815
Protein name: Integrin-binding sialoprotein